Drug: Evorpacept (USAN)
KEGG drug D12193

Properties
* Formula: C3414H5304N920O1038S24
* Exact mass: 76566.3831
* Mol weight: 76613.79
* Type: Peptide
* Sequence: EEELQIIQPD KSVLVAAGET ATLRCTITSL FPVGPIQWFR GAGPGRELIY NQREGPFPRV TTVSDTTKRN NMDFSIRIGA ITPADAGTYY CVKFRKGSPD DVEFKSGAGT ELSVRAKPSD KTHTCPPCPA PEAAGAPSVF LFPPKPKDTL MISRTPEVTC VVVDVSHEDP EVKFNWYVDG VEVHNAKTKP REEQYASTYR VVSVLTVLHQ DWLNGKEYKC KVSNKALPAP IEKTISKAKG QPREPQVYTL PPSREEMTKN QVSLTCLVKG FYPSDIAVEW ESNGQPENNY KTTPPVLDSD GSFFLYSKLT VDKSRWQQGN VFSCSVMHEA LHNHYTQKSL SLSPG (Disulfide bridge: 25-91, 125-125', 128-128', 160-220, 266-324, 25'-91', 160'-220', 266'-324')

Efficacy
* Antineoplastic

Targets
* CD47

Pathways of the targets
* ECM-receptor interaction (hsa04512)

Classification
* Target-based classification of drugs > Cell surface molecules and ligands > Other cell surface molecules > CD molecules > CD47

Cross-references
* CAS: 2484949-51-9
* PubChem: 497620606
* » Japanese version   » Back
